Regulon: PpsR regulon
Organism: Rhodobacter sphaeroides 2.4.1
Source: RegPrecise 3
Regulator type: Transcription factor
Regulation mode: repressor
Size: 48 genes in 12 operons
Method: comparative genomics reconstruction; positions are relative to the first gene's start codon
Biological process: Photosynthesis
Effector: Blue light
Regulator family: [Other]
Regulator locus tag: RSP_0282
Regulog: PpsR - Rhodobacterales

Regulated operons:
- hemC. Site: TGTCAGGGCAAATGGACA at -35 (score 4.7). Genes: hemC (RSP_0679): Porphobilinogen deaminase (EC 2.5.1.61).
- crtE-crtF. Site: TGTAAGAAAAAGTTGACA at -90 (score 5.1). Genes: crtE (RSP_0265): Octaprenyl-diphosphate synthase (EC 2.5.1.-) / Dimethylallyltransferase (EC 2.5.1.1) / Geranyltranstransferase (farnesyldiphosphate synthase) (EC 2.5.1.10) / Geranylgeranyl pyrophosphate synthetase (EC 2.5.1.29); crtF (RSP_0264): Hydroxyneurosporene methyltransferase (EC 2.1.1.-).
- crtA-bchI-bchD-bchO. Site: TGTCTAGTCAGGTTTACA at -111 (score 4.9). Genes: crtA (RSP_0272): Spheroidene monooxygenase; bchI (RSP_0273): Protoporphyrin IX Mg-chelatase subunit I (EC 6.6.1.1); bchD (RSP_0274): Protoporphyrin IX Mg-chelatase subunit D (EC 6.6.1.1); bchO (RSP_0275): Magnesium-chelatase 30 kDa subunit (EC 6.6.1.1).
- pucB-pucA-pucBA. Sites: TGTCAGCCAACACTGACA at -169 (score 5); TGTCAGCGCAATGTGACA at -144 (score 4.7). Genes: pucB (RSP_0314): Light-harvesting LHII, beta subunit A; pucA (RSP_6256): Light-harvesting LHII, alpha subunit A; pucBA (RSP_0315): Light-harvesting 1 (B870) complex assembly.
- bchF-bchN-bchB-bchH-bchL-bchM-pucC2-puhA-RSP_0292-RSP_0293-RSP_6110-acsF-RSP_0295. Sites: TGTCAAAGAAAATTGACA at -238 (score 5.4); TGTAAGTCAGAATTGACA at -94 (score 5). Genes: bchF (RSP_0284): 2-vinyl bacteriochlorophyllide hydratase BchF (EC 4.2.1.-); bchN (RSP_0285): Light-independent protochlorophyllide reductase subunit N (EC 1.18.-.-); bchB (RSP_0286): Light-independent protochlorophyllide reductase subunit B (EC 1.18.-.-); bchH (RSP_0287): Protoporphyrin IX Mg-chelatase subunit H (EC 6.6.1.1); bchL (RSP_0288): Light-independent protochlorophyllide reductase iron-sulfur ATP-binding protein ChlL (EC 1.18.-.-); bchM (RSP_0289): Mg-protoporphyrin O-methyltransferase (EC 2.1.1.11); pucC2 (RSP_0290): Light-harvesting 1 (B870) complex assembly; puhA (RSP_0291): Photosynthetic reaction center H subunit; RSP_0292: Putative photosynthetic complex assembly protein; RSP_0293: hypothetical protein; RSP_6110: hypothetical protein; acsF (RSP_0294): Mg protoporphyrin IX monomethyl ester oxidative cyclase (aerobic) (EC 1.14.13.81); RSP_0295: hypothetical protein.
- ppaA-ppsR. Sites: TGTCAATTCTGACTTACA at -296 (score 5); TGTCAATTTTCTTTGACA at -152 (score 5.4). Genes: ppaA (RSP_0283): PpaA, heme-binding SCHIC domain sensory protein, regulator for photosystem formation; ppsR (RSP_0282): Regulator of carotenoid biosynthesis PpsR.
- bchC-bchX-bchY-bchZ-pufQ-pufK-pufB-pufA-pufL-pufM-pufX-dxsA. Sites: TGTCCAATAAAGTTGACA at -116 (score 5.3); TGTCCCGTTAATGTTACA at -90 (score 4.4). Genes: bchC (RSP_0263): Chlorophyll synthesis pathway, bchC; bchX (RSP_0262): Chlorophyllide reductase subunit BchX (EC 1.18.-.-); bchY (RSP_0261): Chlorophyllide reductase subunit BchY (EC 1.18.-.-); bchZ (RSP_0260): Chlorophyllide reductase subunit BchZ (EC 1.18.-.-); pufQ (RSP_0259): Protein PufQ, involved in assembly of B875 and B800-850 pigment-protein complexes; pufK (RSP_6109): Transcriptional regulatory protein pufK; pufB (RSP_6108): Light-harvesting LHI, beta subunit; pufA (RSP_0258): Light-harvesting LHI, alpha subunit; pufL (RSP_0257): Photosynthetic reaction center L subunit; pufM (RSP_0256): Photosynthetic reaction center M subunit; pufX (RSP_0255): Protein PufX, involved in assembly of B875 and B800-850 pigment-protein complexes; dxsA (RSP_0254): 1-deoxy-D-xylulose 5-phosphate synthase (EC 2.2.1.7).
- bchG-pucC-bchP. Sites: CGTCATGCTTAGGTGACA at -21 (score 4.2); TGTCAATCTATCCTTACA at 5 (score 5). Genes: bchG (RSP_0279): Bacteriochlorophyll/chlorophyll synthetase; pucC (RSP_0278): Bacteriochlorophyll synthase 44.5 kDa chain; bchP (RSP_0277): Geranylgeranyl hydrogenase BchP; Geranylgeranyl reductase (EC 1.3.1.83).
- crtD-ctrC. Site: TGTCAACTTTTTCTTACA at -72 (score 5.1). Genes: crtD (RSP_0266): Methoxyneurosporene dehydrogenase (EC 1.14.99.-); ctrC (RSP_0267): Hydroxyneurosporene synthase.
- hemE. Site: TGTCCATTTGCCCTGACA at -84 (score 4.7). Genes: hemE (RSP_0680): Uroporphyrinogen III decarboxylase (EC 4.1.1.37).
- bchE-bchJ. Site: TGTCAACTGAAATGGACA at -34 (score 4.9). Genes: bchE (RSP_0281): Mg-protoporphyrin IX monomethyl ester oxidative cyclase (anaerobic) (EC 1.14.13.81); bchJ (RSP_0280): Protein BchJ, involved in reduction of C-8 vinyl of divinyl protochlorophyllide.
- crtI-crtB-tspO. Site: TGTAAACCTGACTAGACA at -64 (score 4.9). Genes: crtI (RSP_0271): Phytoene desaturase, neurosporene or lycopene producing (EC 1.3.-.-); crtB (RSP_0270): Phytoene synthase (EC 2.5.1.32); tspO (RSP_0269): Regulatory protein TspO.
